Reaction: Met-Thr-Ala (MNXM168322) + formate (MNXM39) = N-Formyl-Met-Thr-Ala (MNXM168548) + H2O (WATER)
Not balanced or not checked.

The same reaction in each source database:
- SABIO-RK: H2O + N-Formyl-Met-Thr-Ala = Formate + Met-Thr-Ala

Names: peptide deformylase
EC numbers: 3.5.1.88 (peptide deformylase)
Source identifiers: SABIO-RK 12286
MetaNetX MNXR131196
